Oxalate degradation in Escherichia coli (strain ATCC 8739 / DSM 1576 / NBRC 3972 / NCIMB 8545 / WDCM 00012 / Crooks)

Class: Metabolic intermediate degradation

Sub-pathway: CO(2) and formate from oxalate
Step 1 of 2: Formyl-CoA:oxalate CoA-transferase, gene frc (EcolC_1295), UniProt B1IX88, EC 2.8.3.16
  formyl-CoA + oxalate = oxalyl-CoA + formate [RHEA:16545]
  Evidence for the pathway: by sequence model
